# REV1
Organism: Homo sapiens

Complexes listed under this subunit:
1. POLK, REV1 [PDB; PDB:2lsi]
2. REV1, POLH [PDB; PDB:2lsk]
3. POLD3, REV1 [PDB; PDB:2n1g]
4. REV1 x4 [PDB; PDB:3gqc, PDB:4ba9]
5. HT_SC_Cluster248: MPST, TST, POLK, REV1, POLI, POLH [Compleat]
6. REV3L x2, REV1 x2, MAD2L2 x2 [PDB; PDB:4gk0, PDB:4ext, PDB:6ws0, PDB:6ws5, PDB:3vu7]
7. Polzeta-Rev1p complex: REV3L, NEXMIF, POLK, REV1, MAD2L2, POLI, POLH [Compleat; PMID 17030609]
8. Rev1-Rev3-Rev7-Polkappa complex: REV3L x2, POLK, REV1 x2, MAD2L2 x2 [CORUM, PDB; PMID 23143872; PDB:4gk5]